linolenate 9R-lipoxygenase
Rhea reaction RHEA:31687

Enzyme classification: EC 1.13.11.61, linolenate 9R-lipoxygenase
Equation: (9Z,12Z,15Z)-octadecatrienoate + O2 = (9R,10E,12Z,15Z)-9-hydroperoxyoctadeca-10,12,15-trienoate
Left side:
- (9Z,12Z,15Z)-octadecatrienoate [α-linolenate]: CHEBI:32387; formula C18H29O2, charge -1; SMILES CC/C=C\C/C=C\C/C=C\CCCCCCCC(=O)[O-]
- O2 [dioxygen]: CHEBI:15379; formula O2, charge 0; SMILES O=O
Right side:
- (9R,10E,12Z,15Z)-9-hydroperoxyoctadeca-10,12,15-trienoate: CHEBI:63241; formula C18H29O4, charge -1; SMILES CC/C=C\C/C=C\C=C\[C@@H](CCCCCCCC(=O)[O-])OO
Reaction SMILES (left to right): CC/C=C\C/C=C\C/C=C\CCCCCCCC(=O)[O-].O=O>>CC/C=C\C/C=C\C=C\[C@@H](CCCCCCCC(=O)[O-])OO
Status: approved, chemically balanced.
Gene Ontology function: GO:0102299 linolenate 9R-lipoxygenase activity
Cross-references: MetaCyc RXN-12759; KEGG R09810

Enzymes curated in Swiss-Prot (2 proteins, 2 organisms):
- Fusarium oxysporum (strain Fo5176) (Fusarium vascular wilt): FOXB_09952, Linoleate diol synthase 9R-DOX (P0DYL6; physiological direction left-to-right; experimental; PMID:26438098)
- Nostoc sp. (strain PCC 7120 / SAG 25.82 / UTEX 2576): all8020, Linolenate 9R-lipoxygenase (Q8YK97; experimental; PMID:18031288)

Literature: PMID:20043865, PMID:26438098, PMID:18031288, PMID:18439634
